Effect of high glucose on autophagy in NRK-52E cells
MicroRNA-22 Promotes Renal Tubulointerstitial Fibrosis by Targeting PTEN and Suppressing Autophagy in Diabetic Nephropathy. Yingying Zhang, et al. J Diabetes Res. 2018;2018:4728645. PMC5903315, F7

Principle signaling pathways involved in the effect of HG on autophagy and the expression of Col IV and α-SMA in NRK-52E cells. HG suppressed autophagy and in turn promoted Col IV and α-SMA expression via regulating PTEN/Akt/mTOR signaling pathway. By targeting PTEN, miR-22 mediated HG-inhibited autophagy and the synthesis of Col IV and α-SMA.
